Jung2019 - Regulating glioblastoma signaling pathways and anti-invasion therapy - core control model (BioModels BIOMD0000000828)

Organism: Homo sapiens
Publication: PMID 31009513
Annotated as: EFO:0000311, NCIT:C3058, NCIT:C17132, GO:0023052

This model is based on paper: Strategies in regulating glioblastoma signaling pathways and anti-invasion therapy
Abstract: Glioblastoma multiforme is one of the most invasive type of glial tumors, which rapidly grows and commonly spreads into nearby brain tissue. It is a devastating brain cancer that often results in death within approximately 12 to 15 months after diagnosis. In this work, optimal control theory was applied to regulate intracellular signaling pathways of miR-451–AMPK–mTOR–cell cycle dynamics via glucose and drug intravenous administration infusions. Glucose level is controlled to activate miR-451 in the up-stream pathway of the model. A potential drug blocking the inhibitory pathway of mTOR by AMPK complex is incorporated to explore regulation of the down-stream pathway to the cell cycle. Both miR-451 and mTOR levels are up-regulated inducing cell proliferation and reducing invasion in the neighboring tissues. Concomitant and alternating glucose and drug infusions are explored under various circumstances to predict best clinical outcomes with least administration costs.

Compartments: compartment (size 1) NCIT:C13413

Species
- Glucose G: symbol Glucose_G; initial 6.64216e-22; CHEBI:17234
- Drug D: symbol Drug_D; initial 0; CHEBI:23888
- miR-451 M: symbol miR_451_M; initial 3.05539e-21; NCIT:C82834; UniProt P56211 ARPP19
- AMPK A: symbol AMPK_A; initial 2.07567e-21; UniProt P54646 PRKAA2; NCIT:C94701
- mTOR R: symbol mTOR_R; initial 4.58309e-21; NCIT:C38928; UniProt P42345 MTOR
- deltaD: initial 1; fixed

Reactions
1. Dose for Glucose: (nothing) => Glucose G
   rate = compartment * Dose_for_Glucose_0(u_1)
   GO:0035737
2. Dose for Drug: (nothing) => Drug D
   rate = compartment * Dose_for_Drug_0(u_2)
   GO:0035737
3. Consumption of Glucose: Glucose G => (nothing)
   rate = compartment * Consumption_of_Glucose_0(myu_G, Glucose_G)
4. Decay of Drug: Drug D => (nothing)
   rate = compartment * Decay_of_Drug_0(myu_D, Drug_D)
5. Production of miR-451: (nothing) => miR-451 M
   modifiers: Glucose G, AMPK A
   rate = compartment * production_of_miR_451(Glucose_G, l_1, l_2, alpha, AMPK_A)
6. loss of miR-451: miR-451 M => (nothing)
   rate = compartment * loss_of_miR_451_0(miR_451_M)
7. signal source of AMPK: (nothing) => AMPK A
   rate = compartment * signal_source_of_AMPK_0(S_1, epsilon_1)
   GO:0023052
8. Production of AMPK: (nothing) => AMPK A
   modifier: miR-451 M
   rate = compartment * production_of_AMPK(l_3, l_4, epsilon_1, beta, miR_451_M)
9. loss of AMPK: AMPK A => (nothing)
   rate = compartment * loss_of_AMPK_0(AMPK_A, epsilon_1)
10. signal source of mTOR: (nothing) => mTOR R
   rate = compartment * signal_source_of_mTOR_0(S_2, epsilon_2)
   GO:0023052
11. Production of mTOR: (nothing) => mTOR R
   modifiers: deltaD, AMPK A
   rate = compartment * production_of_mTOR(l_5, l_6, epsilon_2, deltaD, gamma, AMPK_A)
12. loss of mTOR: mTOR R => (nothing)
   modifier: mTOR R
   rate = compartment * loss_of_mTOR_0(mTOR_R, epsilon_2)

Rules and equations
- deltaD = exp(-Drug_D)

Functions
- signal_source_of_mTOR_0(S_2, epsilon_2) = S_2 / epsilon_2
- Dose_for_Glucose_0(u_1) = u_1
- Consumption_of_Glucose_0(myu_G, G) = myu_G * G
- loss_of_AMPK_0(A, epsilon_1) = A / epsilon_1
- production_of_mTOR(l_5, l_6, epsilon_2, dletaD, gamma, A) = l_5 * l_6^2 / (epsilon_2 * (l_6^2 + dletaD * gamma * A^2))
- loss_of_mTOR_0(R, epsilon_2) = R / epsilon_2
- Decay_of_Drug_0(myu_D, D) = myu_D * D
- Dose_for_Drug_0(u_2) = u_2
- production_of_miR_451(G, l_1, l_2, alpha, A) = G + l_1 * l_2^2 / (l_2^2 + alpha * A^2)
- loss_of_miR_451_0(M) = M
- signal_source_of_AMPK_0(S_1, episilon_1) = S_1 / episilon_1
- production_of_AMPK(l_3, l_4, epsilon_1, beta, M) = l_3 * l_4^2 / (epsilon_1 * (l_4^2 + beta * M^2))

Parameters
myu_G = 0.5; l_1 = 4; l_2 = 1; alpha = 1.6; l_3 = 4; l_4 = 1; beta = 1; S_1 = 0.2; epsilon_1 = 0.02; l_5 = 4; l_6 = 1; gamma = 1
S_2 = 1.2; epsilon_2 = 0.02; myu_D = 1.316; u_1 = 0; u_2 = 0

Events
- event: when {time - 12 * ceiling(time / 12) if time < 0 xor 12 < 0; otherwise time - 12 * floor(time / 12)} = 0, set u_1 = u_1 + 1, u_2 = u_2 + 1
- event 2: when time = 3 or time = 15 or time = 27 or time = 39 or time = 51 or time = 63 or time = 75 or time = 87 or time = 99 or time = 111, set u_1 = u_1 - 1, u_2 = u_2 - 1